Candidate Homo sapiens genes, from OCR of the figure and alias matching: PAM, F11R, PALM

Caption: AtT-20 cells express proopiomelanocortin (POMC) and produce products characteristic of anterior pituitary corticotropes. Endogenous levels of PAM in AtT-20 cells are much lower than pituitary levels; PAM trafficking has been studied by stably expressing single isoforms of PAM and PAM mutants in AtT-20 cells. PAM-1 can be proteolytically processed in the lumen of the SG by the prohormone convertases to generate soluble PHM, membrane PAL (PALm) or soluble, bifunctional PAMs. The soluble proteins are released upon exocytosis while the membrane proteins [PAM-1, PALm and transmembrane domain-cytosolic domain (TMD-CD)] are inserted into the plasma membrane. They are quickly endocytosed and can be cleaved by endoproteases in the endocytic pathway, degraded in lysosomes or returned to the TGN for re-entry into SGs. Peptide products stored in the SGs (represented by gold balls) are released in response to stimulation.
Paper: Signaling from the secretory granule to the nucleus. Chitra Rajagopal, et al. Crit Rev Biochem Mol Biol. ;47(4):391-406. PMC3920730, F3
Pathway figure: Signaling from the secretory granule to the nucleus
